Curated chemical-gene interactions, Comparative Toxicogenomics Database
Organism: Homo sapiens

The compound results in decreased phosphorylation of protein:
- ITPR1, PLCG1, STAT3 (PMID 36084722)

The compound results in decreased secretion of protein:
- CCL2, TNF (PMID 36084722)

Compound: anemoside B4 (MeSH C000620474)
